MNXR167992: reaction in the MetaNetX namespace

Reaction: a 2-acyl-sn-glycero-3-phosphocholine + 1,2-dihexadecanoyl-sn-glycero-3-phosphocholine = 2-hexadecanoyl-sn-glycero-3-phosphocholine + a 1-hexadecanoyl-2-acyl-sn-glycero-3-phosphocholine
Not balanced or not checked.
Compounds:
- a 2-acyl-sn-glycero-3-phosphocholine (MNXM1108087; chebi:57875), C9H19NO7P*, charge 0, SMILES [*]C(=O)O[C@H](CO)COP(=O)([O-])OCC[N+](C)(C)C
- 1,2-dihexadecanoyl-sn-glycero-3-phosphocholine (MNXM32122; chebi:72999), C40H80NO8P, charge 0, SMILES CCCCCCCCCCCCCCCC(=O)OC[C@H](COP(=O)([O-])OCC[N+](C)(C)C)OC(=O)CCCCCCCCCCCCCCC
- 2-hexadecanoyl-sn-glycero-3-phosphocholine (MNXM481111; chebi:76078), C24H50NO7P, charge 0, SMILES CCCCCCCCCCCCCCCC(=O)O[C@H](CO)COP(=O)([O-])OCC[N+](C)(C)C
- a 1-hexadecanoyl-2-acyl-sn-glycero-3-phosphocholine (MNXM727588; chebi:77369), C25H49NO8P*, charge 0, SMILES [*]C(=O)O[C@H](COC(=O)CCCCCCCCCCCCCCC)COP(=O)([O-])OCC[N+](C)(C)C

The same reaction in each source database:
- Rhea 41364: 1,2-dihexadecanoyl-sn-glycero-3-phosphocholine + a 2-acyl-sn-glycero-3-phosphocholine = a 1-hexadecanoyl-2-acyl-sn-glycero-3-phosphocholine + 2-hexadecanoyl-sn-glycero-3-phosphocholine
